IC486241
Homo sapiens, Comparative Toxicogenomics Database, MeSH C575866

Interactions in context:
- IC486241 inhibits the reaction [Doxorubicin promotes the reaction [PRKDC protein results in increased phosphorylation of PRKDC protein]] (PMID 21567185)
- IC486241 inhibits the reaction [Irinotecan results in increased phosphorylation of PRKDC protein] (PMID 21221710)
- [Irinotecan co-treated with IC486241] results in increased expression of RAD51 protein (PMID 21221710)

Effects on cell and tissue processes:
- IC486241 promotes the reaction [Cisplatin results in increased cell killing], in Breast, Cell Line, Tumor (PMID 21567185)
- IC486241 promotes the reaction [Doxorubicin results in increased cell killing], in Breast, Cell Line, Tumor (PMID 21567185)
- IC486241 promotes the reaction [Irinotecan results in increased cell killing], in Colon, Cell Line, Tumor (PMID 21221710)
- IC486241 results in increased double-strand break repair via homologous recombination, in Fibroblasts, Cell Line (PMID 21221710)
- [IC486241 co-treated with Doxorubicin] results in decreased double-strand break repair via nonhomologous end joining, in Breast, Cell Line, Tumor (PMID 21567185)
- [Irinotecan co-treated with IC486241] affects mitotic G2 DNA damage checkpoint signaling, in Colon, Cell Line, Tumor (PMID 21221710)
- [Irinotecan co-treated with IC486241] results in increased negative regulation of mitotic cell cycle, in Colon, Cell Line, Tumor (PMID 21221710)
- IC486241 promotes the reaction [Doxorubicin results in increased positive regulation of apoptotic DNA fragmentation], in Breast, Cell Line, Tumor (PMID 21567185)
